Pathway figure: Preliminary studies on the boron variant of the Ni-catalyzed tandem reaction
Paper: Olefin Functionalization/Isomerization Enables Stereoselective Alkene Synthesis. Chen-Fei Liu, et al. Nat Catal. ;4(8):674-683. PMC9431960, F1

Caption: a, Control experiments revealed that borylation likely occurs, affording observed intermediate 11g’, prior to C=C bond migration. b, A tentative mechanistic pathway involving formation of a putative nickel-boryl species IX to promote boryl-Heck reaction. Under typical circumstances where catalytic amounts of LiOt-Bu were used, DMPU likely served as a hydride acceptor to afford the corresponding Ni-alkoxide VIII and turn over the catalytic cycle. In other instances, more base might be needed to regenerate the active Ni-tert-butoxide species (VIII, R = t-Bu). G, functional group; pin, pinacolato; DMPU, N,N’-dimethylpropyleneurea; IPr, 1,3-bis(2,6-diisopropylphenyl)imidazol-2-ylidene.
